Organism: Escherichia coli K-12 MG1655
EC: 6.3.2.45
Location: Secreted
General function: Involved in ATP binding
Specific function: Reutilizes the intact tripeptide L-alanyl-gamma-D- glutamyl-meso-diaminopimelate by linking it to UDP-N-acetylmuramic acid

Metabolites
Adenosine triphosphate; ADP; Hydrogen ion; L-Ala-D-Glu-meso-A2pm; L-alanine-D-glutamate-meso-2,6-diaminoheptanedioate; L-Alanine-D-glutamate-meso-2,6-diaminoheptanedioate-D-alanine; Phosphate; UDP-N-Acetylmuraminate; UDP-N-Acetylmuramoyl-L-alanyl-D-glutamyl-meso-2,6-diaminoheptanedioate

Gene Ontology
Function: adenyl nucleotide binding; adenyl ribonucleotide binding; ATP binding; binding; catalytic activity; ligase activity; nucleoside binding; purine nucleoside binding
Process: biosynthetic process; cellular cell wall organization; cellular component organization; cellular component organization or biogenesis; external encapsulating structure organization; metabolic process

References
PMID 9278503, PMID 7984428, PMID 7610040, PMID 2843822, PMID 16738553, PMID 8808921

Protein: UDP-N-acetylmuramate:L-alanyl-gamma-D-glutamyl-meso-diaminopimelate ligase (mpl, b4233, UniProt P37773); also called Murein peptide ligase